Pathway figure: mRNA-seq results of KEGG pathway enrichment analysis and western blot results
Paper: PM2.5 Causes Increased Bacterial Invasion by Affecting HBD1 Expression in the Lung. Tianqi Zheng, et al. J Immunol Res. 2024;2024(NA). PMC10838202, F5
Automatic matches of the figure's words to Homo sapiens gene names (unchecked): DES, TNF, MAFK, TIRAP, TRA, APP, NGF

Caption: mRNA-seq results of KEGG pathway enrichment analysis and western blot results. (a) mRNA sequencing results of cells exposed to PM2.5, (a1) heat map and (a2) volcano map (n = 3). (b) KEGG pathway enrichment analysis. Upregulated genes are mainly tumor, MAPK, and NF-κB pathway-related genes (n = 3). (c) Signaling pathway related genes change: (c1) MAPK pathway and (c2) NF-κB pathway (n = 3). (d) Western blot detected the expression of MAPK pathway and NF-κB pathway proteins, and the experimental groups were control group, PM2.5 group, PAO1 group, and PAO1 + PM2.5 group. Among them, iκB and P65 were NF-κB pathway proteins, P44, P38, and JNK were MAPK pathway proteins, and β-actin and lamin-B were internal reference proteins (n = 3)
